Prephenate biosynthesis in Saccharomyces cerevisiae (strain ATCC 204508 / S288c) (Baker's yeast)

Class: Metabolic intermediate biosynthesis

Sub-pathway: prephenate from chorismate
Step 1 of 1: Chorismate mutase, gene ARO7 (YPR060C), UniProt P32178, EC 5.4.99.5
  chorismate => prephenate [RHEA:13897] PMID:10428795, PMID:10894726, PMID:2187528, PMID:2646272, PMID:31498992, PMID:9642265
  Regulation: Each dimer has two allosteric binding sites that can bind the regulatory effectors tryptophan or tyrosine (PubMed:10428795, PubMed:2187528, PubMed:31498992, PubMed:9642265). Can bind either one tryptophan or one tyrosine, two tryptophan or two tyrosine or one tryptophan and one tyrosine, which differentially affect the catalytic activity (PubMed:31498992). Activated by tryptophan and subject to feedback inhibition by tyrosine (PubMed:10428795, PubMed:2187528, PubMed:2646272, PubMed:31498992). In the presence of both tryptophan and tyrosine, the enzyme is in the activated state (PubMed:2646272, PubMed:31498992).
  Location: Cytoplasm
  Evidence for the pathway: curator inference (PMID:2187528)
